Organism: Homo sapiens
Source: OmniPath curated transcription factor targets

Targets, with the resources that list them (7):
- CTSD (cathepsin D): CollecTRI, DoRothEA, SIGNOR, TRRUST; PMID 16219765
- CXCL8 (C-X-C motif chemokine ligand 8): KEGG-MEDICUS
- CXCR5 (C-X-C motif chemokine receptor 5): CollecTRI, DoRothEA, HTRI, HTRIdb; PMID 14993281
- GPC6 (glypican 6): CollecTRI, SIGNOR; PMID 21871017
- IL6 (interleukin 6): CollecTRI, CytReg, SIGNOR; PMID 17079331
- PTGS2 (prostaglandin-endoperoxide synthase 2): CollecTRI, ExTRI, KEGG-MEDICUS, NTNU.Curated, SIGNOR; PMID 21642596, 21871017, 24291639
- TFF1 (trefoil factor 1): CollecTRI, DoRothEA, SIGNOR, TRRUST; PMID 16219765

Transcription factor: NFATC3 (nuclear factor of activated T cells 3)
